# FCER1G/FCER1G
Type: complex
Organism: Homo sapiens
Identifier: SIGNOR-C199
Members: FCER1G

Curated causal relations that act on it:
1. FCER1G (High affinity immunoglobulin epsilon receptor subunit gamma) is a component of FCER1G/FCER1G (complex).
  Evidence (PMID 16470226; Homo sapiens, mast cell): FcepsilonRI is a tetrameric receptor that comprises an alpha-chain, which is responsible for binding IgE, as well as a beta-chain and a disulphide-linked gamma-chain homo dimer, which are responsible for initiating signalling.